3-(1-azepanylsulfonyl)-N-(3-bromphenyl)benzamide
Mus musculus, Comparative Toxicogenomics Database, MeSH C000603971

3-(1-azepanylsulfonyl)-N-(3-bromphenyl)benzamide results in decreased degradation of protein:
- Nfkbib (PMID 30452468)

3-(1-azepanylsulfonyl)-N-(3-bromphenyl)benzamide affects the expression of mRNA:
- Nos2 (PMID 30452468)

3-(1-azepanylsulfonyl)-N-(3-bromphenyl)benzamide affects the expression of protein:
- Nos2 (PMID 30452468)

3-(1-azepanylsulfonyl)-N-(3-bromphenyl)benzamide results in decreased activity of protein:
- Sirt2 (PMID 29382550)

Interactions in context:
- 3-(1-azepanylsulfonyl)-N-(3-bromphenyl)benzamide results in increased acetylation of and affects the localization of RELA protein (PMID 30452468)

Effects on cell and tissue processes:
- [3-(1-azepanylsulfonyl)-N-(3-bromphenyl)benzamide affects amyloid-beta metabolic process] which results in increased expression of MAPT protein, in Brain (PMID 27372638)
- 3-(1-azepanylsulfonyl)-N-(3-bromphenyl)benzamide results in decreased amyloid fibril formation, in Neuroglia, Cell Line, Tumor (PMID 27372638)
- 3-(1-azepanylsulfonyl)-N-(3-bromphenyl)benzamide inhibits the reaction [[stearic acid co-treated with Lipopolysaccharides] affects autophagosome assembly], in RAW 264.7 Cells (PMID 33810233)
- 3-(1-azepanylsulfonyl)-N-(3-bromphenyl)benzamide inhibits the reaction [1-Methyl-4-phenyl-1,2,3,6-tetrahydropyridine results in decreased behavior] (PMID 27235848)
- 3-(1-azepanylsulfonyl)-N-(3-bromphenyl)benzamide inhibits the reaction [[Tunicamycin affects response to endoplasmic reticulum stress] which results in increased cell death], in Motor Neurons, Cell Line (PMID 29748539)
- 3-(1-azepanylsulfonyl)-N-(3-bromphenyl)benzamide inhibits the reaction [[1-Methyl-4-phenyl-1,2,3,6-tetrahydropyridine affects cell redox homeostasis] which results in decreased abundance of Malondialdehyde], in Corpus Striatum (PMID 27235848)
- 3-(1-azepanylsulfonyl)-N-(3-bromphenyl)benzamide results in increased cognition, in Brain (PMID 27372638)
- 3-(1-azepanylsulfonyl)-N-(3-bromphenyl)benzamide inhibits the reaction [[1-Methyl-4-phenyl-1,2,3,6-tetrahydropyridine results in decreased dopamine metabolic process] which results in decreased abundance of Dopamine], in Corpus Striatum (PMID 27235848)
- 3-(1-azepanylsulfonyl)-N-(3-bromphenyl)benzamide inhibits the reaction [[1-Methyl-4-phenyl-1,2,3,6-tetrahydropyridine results in decreased glutathione metabolic process] which results in decreased abundance of Glutathione], in Corpus Striatum (PMID 27235848)
- [3-(1-azepanylsulfonyl)-N-(3-bromphenyl)benzamide results in increased negative regulation of cholesterol biosynthetic process] which results in decreased abundance of Cholesterol, in Hippocampus (PMID 21370928)
- [3-(1-azepanylsulfonyl)-N-(3-bromphenyl)benzamide results in increased negative regulation of cholesterol biosynthetic process] which results in decreased abundance of Cholesterol, in Neurons, Cell Line, Tumor (PMID 21370928)
- 3-(1-azepanylsulfonyl)-N-(3-bromphenyl)benzamide results in increased negative regulation of defense response to bacterium, in Bone Marrow, Dendritic Cells, Cells, Cultured (PMID 30452468)
- 3-(1-azepanylsulfonyl)-N-(3-bromphenyl)benzamide affects regulation of T cell antigen processing and presentation, in Bone Marrow, Dendritic Cells, Cells, Cultured (PMID 30452468)
